BRAF-MITF complex
Homo sapiens, CORUM

BRAF directly binds to MITF to negatively regulate MITF transcriptional activity. By binding of BRAF to MITF, MITF is relocalized from nucleus to cytoplasm.

Functions: cytosol; regulation of gene expression; regulation of cell population proliferation
Disease: MITF strongly interacts with BRAFV600E, the most frequent BRAF mutation in human cancers, with an increased affinity compared to wild type BRAF.
Drugs: Inhibition of BRAF activity by vemurafenib did not prevent MITF binding, suggesting that MITF binding to RAF kinases is rather due to a specific conformation than to a high kinase activity.
Cell line: HEK293T cells; human melanoma cells
Purification: anti bait coimmunoprecipitation
Reference: PMID 35091687

Subunits (2):
- BRAF (B-Raf proto-oncogene, serine/threonine kinase): Serine/threonine-protein kinase B-raf
- MITF (melanocyte inducing transcription factor): Microphthalmia-associated transcription factor
